(Z,Z)-9,12-Octadecadienoic acid (cpd22613) in ModelSEED biochemistry

formula C18H29O2, charge -1, mass 278.0; SMILES CC/C=C/C/C=C\C/C=C\CCCCCCCC(=O)[O-]; InChIKey DTOSIQBPPRVQHS-NSAMXNATSA-M

Synonyms: (9Z,12Z,15E)-octadeca-9,12,15-trienoate; (9Z,12Z,15E)-octadecatrienoate; (9Z,12Z,15E)-octadecatrienoic acid; 9Z,12Z,15E-octadecatrienoate; 9Z,12Z,15E-octadecatrienoic acid; linolenic acid (Z,Z,E)

MetaCyc CPD-10245

Formed in:
- H2O + NADP + 9-octadecenal <=> NADPH + 6 H+ + (Z,Z)-9,12-Octadecadienoic acid (rxn36408, EC 1.2.1.5)
- H2O + NAD + 9-octadecenal <=> NADH + 6 H+ + (Z,Z)-9,12-Octadecadienoic acid (rxn36409, EC 1.2.1.5)